Lipoprotein biosynthesis (diacylglyceryl transfer) in Salmonella paratyphi A (strain AKU_12601)

Class: Protein modification

Member: Phosphatidylglycerol--prolipoprotein diacylglyceryl transferase, gene lgt (SSPA2670), UniProt B5BFG7, EC 2.5.1.145
  L-cysteinyl-[prolipoprotein] + a 1,2-diacyl-sn-glycero-3-phospho-(1'-sn-glycerol) = an S-1,2-diacyl-sn-glyceryl-L-cysteinyl-[prolipoprotein] + sn-glycerol 1-phosphate + H(+) [RHEA:56712]
  Location: Cell inner membrane; Multi-pass membrane protein
  Evidence for the pathway: by sequence model
